ste6
Schizosaccharomyces pombe, Gene Ontology annotations (PomBase)

Regulator gene: SPCC1442.01, RasGEF Ste6

Targets (1):
- ras1 (SPAC17H9.09c), GTPase Ras1: target of guanyl-nucleotide exchange factor activity, experiment, during or as part of positive regulation of pheromone response MAPK cascade, PMID 12052869
